# Nitrogen regulation protein NR(I) (glnG, b3868, UniProt P0AFB8)

Organism: Escherichia coli K-12 MG1655
General function: transcription, DNA-templated
Specific function: Member of the two-component regulatory system NtrB/NtrC involved in the activation of nitrogen assimilatory genes such as GlnA. NtrC is phosphorylated by NtrB and interacts with sigma-54.

## Gene Ontology
Function: ATP binding; biofilm formation; intracellular; nitrogen fixation; phosphorelay response regulator activity; phosphorelay signal transduction system; regulation of nitrogen utilization; regulation of transcription, DNA-templated; sequence-specific DNA binding; sequence-specific DNA binding transcription factor activity; transcription regulatory region DNA binding; transcription, DNA-templated